# NOTCH1+NOTCH2+RBPJ
Organism: Homo sapiens
Identifier: complex of P46531_Q04721_Q06330

Regulation collected from pathway and interaction resources:
- HES1 (Transcription factor HES-1) inhibits NOTCH1+NOTCH2+RBPJ [SIGNOR; PMID 16682003]
- KDM5A (Lysine-specific demethylase 5A) inhibits NOTCH1+NOTCH2+RBPJ [SIGNOR; PMID 20231316]
- NRARP (Notch-regulated ankyrin repeat-containing protein) inhibits NOTCH1+NOTCH2+RBPJ [SIGNOR; PMID 11485984]

Intercellular roles and location: intracellular